# Benzo[a]pyrene + NADH + H+ + Oxygen <=> Benzo[a]pyrene-cis-11,12-dihydrodiol + NAD+
KEGG reaction R09209

Equation:
Benzo[a]pyrene + NADH + H+ + Oxygen <=> Benzo[a]pyrene-cis-11,12-dihydrodiol + NAD+

Compounds:
* NAD+ (C00003, C21H28N7O14P2)
* NADH (C00004, C21H29N7O14P2)
* Oxygen (C00007, O2)
* H+ (C00080, H)
* Benzo[a]pyrene (C07535, C20H12)
* Benzo[a]pyrene-cis-11,12-dihydrodiol (C18284, C20H14O2)

Substrate-product pairs:
* NAD+ / NADH (RC00001)
* Benzo[a]pyrene / Benzo[a]pyrene-cis-11,12-dihydrodiol (RC02453)

Pathways:
* Polycyclic aromatic hydrocarbon degradation (map00624)
* Microbial metabolism in diverse environments (map01120)

Enzymes:
* (EC 1.14.12.-)

Comment:
* benzo[a]pyrene 11,12-dioxygenase
